Pathway figure: TNFAlpha-induced signaling pathway of cell survival, apoptosis and necroptosis
Paper: Necrostatin-1 and necroptosis inhibition: Pathophysiology and therapeutic implications. Liyuan Cao, et al. Pharmacol Res. 2021 Jan;163:105297-105297. PMC7962892, F1
Candidate Homo sapiens genes, from OCR of the figure and alias matching: TRAF2, TRAF5, TRADD, FADD, MLKL

Caption: TNFα-induced signaling pathway of cell survival, apoptosis and necroptosis. The combination of TNF-α and TNFR1 on the cell membrane stimulates different signaling pathways, including NF-κB, RIA, RDA and necroptosis. TNFR1 exists in the cell membrane and its subunits can spontaneously trimerize and bind to ligands, allowing their cytosolic tails to recruit multiple proteins and generate a complex (complex I). Ubiquitylation of RIP1 could stabilize complex I and contribute to NF-κB release. Additionally, deubiquitylated RIP1 cooperates with its cognate kinase RIP3 for recruitment of another complex (complex II). The formation of complex Ⅱa and Ⅱb is followed by the activation of caspase-dependent cell death via apoptosis, while complex Ⅱc induces necroptosis. When activated RIP1 combines with RIP3 and thus leads to the formation of complex Ⅱc, cell death shifts to a caspase-independent way, followed by the phosphorylation and oligomerization of MLKL, which marks the beginning of necroptosis.
